CALML5: innate immunity interactions
Curated in InnateDB. Organism: Homo sapiens.

- ZSCAN20 interacts with CALML5 (physical association). anti tag coimmunoprecipitation, epithelial cell, embryonic kidney cell line, PMID 26186194